Dinoprostone
Ovis aries, Comparative Toxicogenomics Database, MeSH D015232

Dinoprostone results in increased expression of mRNA:
- HSD11B1 (PMID 22205698)

Interactions in context:
- Dinoprostone results in increased expression of and results in increased activity of HSD11B1 protein (PMID 22205698)
- [Resveratrol results in decreased activity of PTGS1 protein] which results in decreased chemical synthesis of Dinoprostone (PMID 15866108)
- [nimesulide results in decreased activity of PTGS2 protein] which results in decreased chemical synthesis of Dinoprostone (PMID 15866108)
